Organism: Ajellomyces capsulatus (strain G186AR / H82 / ATCC MYA-2454 / RMSCC 2432) (Darling's disease fungus) (Histoplasma capsulatum)

Member: Ubiquinone biosynthesis protein COQ4, mitochondrial, gene COQ4, UniProt C0NJU0, EC 4.1.1.130
  a 4-hydroxy-3-methoxy-5-(all-trans-polyprenyl)benzoate + H(+) = a 2-methoxy-6-(all-trans-polyprenyl)phenol + CO2 [RHEA:81179]
  Cofactors: Zn(2+)
  Location: Mitochondrion inner membrane; Peripheral membrane protein; Matrix side
  Function: Lyase that catalyzes the C1-decarboxylation of 4-hydroxy-3-methoxy-5-(all-trans-polyprenyl)benzoic acid into 2-methoxy-6-(all-trans-polyprenyl)phenol during ubiquinone biosynthesis.
  Evidence for the pathway: by sequence model

Pathway: ubiquinone biosynthesis (cofactor biosynthesis) in Ajellomyces capsulatus (strain G186AR / H82 / ATCC MYA-2454 / RMSCC 2432) (Darling's disease fungus) (Histoplasma capsulatum).
